Left side:
- N-carbamoyl-L-tyrosine [N-carbamoyl-L-tyrosinate]: CHEBI:233554; formula C10H11N2O4, charge -1; SMILES NC(=O)N[C@@H](Cc1ccc(O)cc1)C(=O)[O-]
- H2O [water]: CHEBI:15377; formula H2O, charge 0; SMILES O
- 2 x H(+) [hydron]: CHEBI:15378; formula H, charge 1; SMILES [H+]
Right side:
- L-tyrosine [L-tyrosine zwitterion]: CHEBI:58315; formula C9H11NO3, charge 0; SMILES [NH3+][C@@H](Cc1ccc(O)cc1)C(=O)[O-]
- NH4(+) [ammonium]: CHEBI:28938; formula H4N, charge 1; SMILES [NH4+]
- CO2 [carbon dioxide]: CHEBI:16526; formula CO2, charge 0; SMILES O=C=O
Reaction SMILES (left to right): NC(=O)N[C@@H](CC1=CC=C(O)C=C1)C(=O)[O-].[H]O[H].[H+].[H+]>>[NH3+][C@@H](CC1=CC=C(O)C=C1)C(=O)[O-].[H][N+]([H])([H])[H].O=C=O
Status: approved, chemically balanced.

Enzymes curated in Swiss-Prot (1 proteins, 1 organisms):
- Paenarthrobacter aurescens (Arthrobacter aurescens): hyuC, N-carbamoyl-L-amino-acid amidohydrolase (Q9F464; physiological direction left-to-right; experimental; PMID:10194852)

Literature: PMID:10194852

These participants make up RHEA:84023: N-carbamoyl-L-tyrosine + H2O + 2 H(+) = L-tyrosine + NH4(+) + CO2
Gene Ontology function: GO:0050538 N-carbamoyl-L-amino-acid hydrolase activity
Specific form of: an N-carbamoyl-L-alpha-amino acid + H2O + 2 H(+) = an L-alpha-amino acid + NH4(+) + CO2 (RHEA:17581)
